1-cyclopropyl-4-(4-((5-methyl-3-(3-(4-(trifluoromethoxy)phenyl)-1,2,4-oxadiazol-5-yl)-1H-pyrazol-1-yl)methyl)pyridin-2-yl)piperazine
Homo sapiens, Comparative Toxicogenomics Database, MeSH C000591541

1-cyclopropyl-4-(4-((5-methyl-3-(3-(4-(trifluoromethoxy)phenyl)-1,2,4-oxadiazol-5-yl)-1H-pyrazol-1-yl)methyl)pyridin-2-yl)piperazine results in decreased expression of mRNA:
- ANGPTL4, CA9, EGLN3 (PMID 24403227)

1-cyclopropyl-4-(4-((5-methyl-3-(3-(4-(trifluoromethoxy)phenyl)-1,2,4-oxadiazol-5-yl)-1H-pyrazol-1-yl)methyl)pyridin-2-yl)piperazine results in decreased activity of protein:
- HIF1A (PMID 35487446)

1-cyclopropyl-4-(4-((5-methyl-3-(3-(4-(trifluoromethoxy)phenyl)-1,2,4-oxadiazol-5-yl)-1H-pyrazol-1-yl)methyl)pyridin-2-yl)piperazine results in decreased expression of protein:
- HIF1A (PMID 24403227)

Interactions in context:
- 1-cyclopropyl-4-(4-((5-methyl-3-(3-(4-(trifluoromethoxy)phenyl)-1,2,4-oxadiazol-5-yl)-1H-pyrazol-1-yl)methyl)pyridin-2-yl)piperazine inhibits the reaction [Oxygen deficiency results in increased expression of ADM mRNA] (PMID 24403227)
- 1-cyclopropyl-4-(4-((5-methyl-3-(3-(4-(trifluoromethoxy)phenyl)-1,2,4-oxadiazol-5-yl)-1H-pyrazol-1-yl)methyl)pyridin-2-yl)piperazine inhibits the reaction [Oxygen deficiency results in increased expression of ANGPTL4 mRNA] (PMID 24403227)
- 1-cyclopropyl-4-(4-((5-methyl-3-(3-(4-(trifluoromethoxy)phenyl)-1,2,4-oxadiazol-5-yl)-1H-pyrazol-1-yl)methyl)pyridin-2-yl)piperazine inhibits the reaction [Oxygen deficiency results in increased expression of ANKRD37 mRNA] (PMID 24403227)
- 1-cyclopropyl-4-(4-((5-methyl-3-(3-(4-(trifluoromethoxy)phenyl)-1,2,4-oxadiazol-5-yl)-1H-pyrazol-1-yl)methyl)pyridin-2-yl)piperazine inhibits the reaction [Oxygen deficiency results in increased expression of B3GNT4 mRNA] (PMID 24403227)
- 1-cyclopropyl-4-(4-((5-methyl-3-(3-(4-(trifluoromethoxy)phenyl)-1,2,4-oxadiazol-5-yl)-1H-pyrazol-1-yl)methyl)pyridin-2-yl)piperazine inhibits the reaction [Oxygen deficiency results in increased expression of BHLHE41 mRNA] (PMID 24403227)
- 1-cyclopropyl-4-(4-((5-methyl-3-(3-(4-(trifluoromethoxy)phenyl)-1,2,4-oxadiazol-5-yl)-1H-pyrazol-1-yl)methyl)pyridin-2-yl)piperazine inhibits the reaction [Oxygen deficiency results in increased expression of CA9 mRNA] (PMID 24403227)
- 1-cyclopropyl-4-(4-((5-methyl-3-(3-(4-(trifluoromethoxy)phenyl)-1,2,4-oxadiazol-5-yl)-1H-pyrazol-1-yl)methyl)pyridin-2-yl)piperazine inhibits the reaction [Oxygen deficiency results in increased expression of CA9 protein] (PMID 24403227)
- EGLN1 mRNA promotes the reaction [1-cyclopropyl-4-(4-((5-methyl-3-(3-(4-(trifluoromethoxy)phenyl)-1,2,4-oxadiazol-5-yl)-1H-pyrazol-1-yl)methyl)pyridin-2-yl)piperazine results in decreased expression of CA9 mRNA] (PMID 24403227)
- 1-cyclopropyl-4-(4-((5-methyl-3-(3-(4-(trifluoromethoxy)phenyl)-1,2,4-oxadiazol-5-yl)-1H-pyrazol-1-yl)methyl)pyridin-2-yl)piperazine inhibits the reaction [Oxygen deficiency results in increased expression of DHRS3 mRNA] (PMID 24403227)
- 1-cyclopropyl-4-(4-((5-methyl-3-(3-(4-(trifluoromethoxy)phenyl)-1,2,4-oxadiazol-5-yl)-1H-pyrazol-1-yl)methyl)pyridin-2-yl)piperazine inhibits the reaction [Oxygen deficiency results in increased expression of EFNA1 mRNA] (PMID 24403227)
- 1-cyclopropyl-4-(4-((5-methyl-3-(3-(4-(trifluoromethoxy)phenyl)-1,2,4-oxadiazol-5-yl)-1H-pyrazol-1-yl)methyl)pyridin-2-yl)piperazine inhibits the reaction [Oxygen deficiency results in increased expression of EFNA3 mRNA] (PMID 24403227)
- EGLN1 mRNA promotes the reaction [1-cyclopropyl-4-(4-((5-methyl-3-(3-(4-(trifluoromethoxy)phenyl)-1,2,4-oxadiazol-5-yl)-1H-pyrazol-1-yl)methyl)pyridin-2-yl)piperazine results in decreased expression of EGLN3 mRNA] (PMID 24403227)
- 1-cyclopropyl-4-(4-((5-methyl-3-(3-(4-(trifluoromethoxy)phenyl)-1,2,4-oxadiazol-5-yl)-1H-pyrazol-1-yl)methyl)pyridin-2-yl)piperazine inhibits the reaction [Oxygen deficiency results in increased expression of ENO2 mRNA] (PMID 24403227)
- 1-cyclopropyl-4-(4-((5-methyl-3-(3-(4-(trifluoromethoxy)phenyl)-1,2,4-oxadiazol-5-yl)-1H-pyrazol-1-yl)methyl)pyridin-2-yl)piperazine inhibits the reaction [Oxygen deficiency results in increased expression of EPAS1 protein] (PMID 24403227)
- 1-cyclopropyl-4-(4-((5-methyl-3-(3-(4-(trifluoromethoxy)phenyl)-1,2,4-oxadiazol-5-yl)-1H-pyrazol-1-yl)methyl)pyridin-2-yl)piperazine inhibits the reaction [Oxygen deficiency results in increased expression of FHIP1A mRNA] (PMID 24403227)
- 1-cyclopropyl-4-(4-((5-methyl-3-(3-(4-(trifluoromethoxy)phenyl)-1,2,4-oxadiazol-5-yl)-1H-pyrazol-1-yl)methyl)pyridin-2-yl)piperazine inhibits the reaction [Oxygen deficiency results in increased expression of FOXN3 mRNA] (PMID 24403227)
- 1-cyclopropyl-4-(4-((5-methyl-3-(3-(4-(trifluoromethoxy)phenyl)-1,2,4-oxadiazol-5-yl)-1H-pyrazol-1-yl)methyl)pyridin-2-yl)piperazine inhibits the reaction [Cisplatin results in increased expression of FTL protein] (PMID 33969609)
- 1-cyclopropyl-4-(4-((5-methyl-3-(3-(4-(trifluoromethoxy)phenyl)-1,2,4-oxadiazol-5-yl)-1H-pyrazol-1-yl)methyl)pyridin-2-yl)piperazine inhibits the reaction [Etoposide results in increased expression of FTL protein] (PMID 33969609)
- 1-cyclopropyl-4-(4-((5-methyl-3-(3-(4-(trifluoromethoxy)phenyl)-1,2,4-oxadiazol-5-yl)-1H-pyrazol-1-yl)methyl)pyridin-2-yl)piperazine inhibits the reaction [Oxygen deficiency results in increased expression of GPR146 mRNA] (PMID 24403227)
- 1-cyclopropyl-4-(4-((5-methyl-3-(3-(4-(trifluoromethoxy)phenyl)-1,2,4-oxadiazol-5-yl)-1H-pyrazol-1-yl)methyl)pyridin-2-yl)piperazine inhibits the reaction [Benzo(a)pyrene results in increased expression of HIF1A mRNA] (PMID 35487446)
- 1-cyclopropyl-4-(4-((5-methyl-3-(3-(4-(trifluoromethoxy)phenyl)-1,2,4-oxadiazol-5-yl)-1H-pyrazol-1-yl)methyl)pyridin-2-yl)piperazine inhibits the reaction [Benzo(a)pyrene results in increased expression of HIF1A protein] (PMID 35487446)
- 1-cyclopropyl-4-(4-((5-methyl-3-(3-(4-(trifluoromethoxy)phenyl)-1,2,4-oxadiazol-5-yl)-1H-pyrazol-1-yl)methyl)pyridin-2-yl)piperazine inhibits the reaction [Oxygen deficiency results in increased expression of HIF1A protein] (PMID 24403227)
- 1-cyclopropyl-4-(4-((5-methyl-3-(3-(4-(trifluoromethoxy)phenyl)-1,2,4-oxadiazol-5-yl)-1H-pyrazol-1-yl)methyl)pyridin-2-yl)piperazine inhibits the reaction [Oxygen deficiency results in increased expression of HILPDA mRNA] (PMID 24403227)
- 1-cyclopropyl-4-(4-((5-methyl-3-(3-(4-(trifluoromethoxy)phenyl)-1,2,4-oxadiazol-5-yl)-1H-pyrazol-1-yl)methyl)pyridin-2-yl)piperazine inhibits the reaction [Benzo(a)pyrene results in increased expression of HSP90AA1 mRNA] (PMID 35487446)
- 1-cyclopropyl-4-(4-((5-methyl-3-(3-(4-(trifluoromethoxy)phenyl)-1,2,4-oxadiazol-5-yl)-1H-pyrazol-1-yl)methyl)pyridin-2-yl)piperazine inhibits the reaction [Benzo(a)pyrene results in increased expression of HSP90AA1 protein] (PMID 35487446)
- 1-cyclopropyl-4-(4-((5-methyl-3-(3-(4-(trifluoromethoxy)phenyl)-1,2,4-oxadiazol-5-yl)-1H-pyrazol-1-yl)methyl)pyridin-2-yl)piperazine inhibits the reaction [Benzo(a)pyrene results in increased expression of HSPA8 protein] (PMID 35487446)
- 1-cyclopropyl-4-(4-((5-methyl-3-(3-(4-(trifluoromethoxy)phenyl)-1,2,4-oxadiazol-5-yl)-1H-pyrazol-1-yl)methyl)pyridin-2-yl)piperazine inhibits the reaction [Oxygen deficiency results in increased expression of INSIG2 mRNA] (PMID 24403227)
- 1-cyclopropyl-4-(4-((5-methyl-3-(3-(4-(trifluoromethoxy)phenyl)-1,2,4-oxadiazol-5-yl)-1H-pyrazol-1-yl)methyl)pyridin-2-yl)piperazine inhibits the reaction [Cisplatin results in decreased expression of IREB2 protein] (PMID 33969609)
- 1-cyclopropyl-4-(4-((5-methyl-3-(3-(4-(trifluoromethoxy)phenyl)-1,2,4-oxadiazol-5-yl)-1H-pyrazol-1-yl)methyl)pyridin-2-yl)piperazine inhibits the reaction [Etoposide results in decreased expression of IREB2 protein] (PMID 33969609)
- 1-cyclopropyl-4-(4-((5-methyl-3-(3-(4-(trifluoromethoxy)phenyl)-1,2,4-oxadiazol-5-yl)-1H-pyrazol-1-yl)methyl)pyridin-2-yl)piperazine inhibits the reaction [Benzo(a)pyrene results in increased expression of LAMP2 mRNA] (PMID 35487446)
- 1-cyclopropyl-4-(4-((5-methyl-3-(3-(4-(trifluoromethoxy)phenyl)-1,2,4-oxadiazol-5-yl)-1H-pyrazol-1-yl)methyl)pyridin-2-yl)piperazine inhibits the reaction [Benzo(a)pyrene results in increased expression of LAMP2 protein] (PMID 35487446)
- 1-cyclopropyl-4-(4-((5-methyl-3-(3-(4-(trifluoromethoxy)phenyl)-1,2,4-oxadiazol-5-yl)-1H-pyrazol-1-yl)methyl)pyridin-2-yl)piperazine inhibits the reaction [Oxygen deficiency results in increased expression of NDNF mRNA] (PMID 24403227)
- 1-cyclopropyl-4-(4-((5-methyl-3-(3-(4-(trifluoromethoxy)phenyl)-1,2,4-oxadiazol-5-yl)-1H-pyrazol-1-yl)methyl)pyridin-2-yl)piperazine inhibits the reaction [Oxygen deficiency results in increased expression of NRN1 mRNA] (PMID 24403227)
- 1-cyclopropyl-4-(4-((5-methyl-3-(3-(4-(trifluoromethoxy)phenyl)-1,2,4-oxadiazol-5-yl)-1H-pyrazol-1-yl)methyl)pyridin-2-yl)piperazine inhibits the reaction [Oxygen deficiency results in increased expression of PDGFA mRNA] (PMID 24403227)
- 1-cyclopropyl-4-(4-((5-methyl-3-(3-(4-(trifluoromethoxy)phenyl)-1,2,4-oxadiazol-5-yl)-1H-pyrazol-1-yl)methyl)pyridin-2-yl)piperazine inhibits the reaction [Oxygen deficiency results in increased expression of PFKFB4 mRNA] (PMID 24403227)
- 1-cyclopropyl-4-(4-((5-methyl-3-(3-(4-(trifluoromethoxy)phenyl)-1,2,4-oxadiazol-5-yl)-1H-pyrazol-1-yl)methyl)pyridin-2-yl)piperazine inhibits the reaction [Oxygen deficiency results in increased expression of PLIN2 mRNA] (PMID 24403227)
- 1-cyclopropyl-4-(4-((5-methyl-3-(3-(4-(trifluoromethoxy)phenyl)-1,2,4-oxadiazol-5-yl)-1H-pyrazol-1-yl)methyl)pyridin-2-yl)piperazine inhibits the reaction [Oxygen deficiency results in increased expression of PPL mRNA] (PMID 24403227)
- 1-cyclopropyl-4-(4-((5-methyl-3-(3-(4-(trifluoromethoxy)phenyl)-1,2,4-oxadiazol-5-yl)-1H-pyrazol-1-yl)methyl)pyridin-2-yl)piperazine inhibits the reaction [Oxygen deficiency results in increased expression of PPP2R5B mRNA] (PMID 24403227)
- 1-cyclopropyl-4-(4-((5-methyl-3-(3-(4-(trifluoromethoxy)phenyl)-1,2,4-oxadiazol-5-yl)-1H-pyrazol-1-yl)methyl)pyridin-2-yl)piperazine inhibits the reaction [Oxygen deficiency results in increased expression of RRAGD mRNA] (PMID 24403227)
- 1-cyclopropyl-4-(4-((5-methyl-3-(3-(4-(trifluoromethoxy)phenyl)-1,2,4-oxadiazol-5-yl)-1H-pyrazol-1-yl)methyl)pyridin-2-yl)piperazine inhibits the reaction [Oxygen deficiency results in increased expression of SPRY1 mRNA] (PMID 24403227)
- 1-cyclopropyl-4-(4-((5-methyl-3-(3-(4-(trifluoromethoxy)phenyl)-1,2,4-oxadiazol-5-yl)-1H-pyrazol-1-yl)methyl)pyridin-2-yl)piperazine inhibits the reaction [Oxygen deficiency results in increased expression of STC2 mRNA] (PMID 24403227)
- 1-cyclopropyl-4-(4-((5-methyl-3-(3-(4-(trifluoromethoxy)phenyl)-1,2,4-oxadiazol-5-yl)-1H-pyrazol-1-yl)methyl)pyridin-2-yl)piperazine inhibits the reaction [Oxygen deficiency results in increased expression of TCP11L2 mRNA] (PMID 24403227)
- 1-cyclopropyl-4-(4-((5-methyl-3-(3-(4-(trifluoromethoxy)phenyl)-1,2,4-oxadiazol-5-yl)-1H-pyrazol-1-yl)methyl)pyridin-2-yl)piperazine inhibits the reaction [Cisplatin results in decreased expression of TFRC protein] (PMID 33969609)
- 1-cyclopropyl-4-(4-((5-methyl-3-(3-(4-(trifluoromethoxy)phenyl)-1,2,4-oxadiazol-5-yl)-1H-pyrazol-1-yl)methyl)pyridin-2-yl)piperazine inhibits the reaction [Etoposide results in decreased expression of TFRC protein] (PMID 33969609)
- 1-cyclopropyl-4-(4-((5-methyl-3-(3-(4-(trifluoromethoxy)phenyl)-1,2,4-oxadiazol-5-yl)-1H-pyrazol-1-yl)methyl)pyridin-2-yl)piperazine inhibits the reaction [Oxygen deficiency results in increased expression of TMEM45A mRNA] (PMID 24403227)
- 1-cyclopropyl-4-(4-((5-methyl-3-(3-(4-(trifluoromethoxy)phenyl)-1,2,4-oxadiazol-5-yl)-1H-pyrazol-1-yl)methyl)pyridin-2-yl)piperazine inhibits the reaction [Oxygen deficiency results in increased expression of TMEM74B mRNA] (PMID 24403227)
- 1-cyclopropyl-4-(4-((5-methyl-3-(3-(4-(trifluoromethoxy)phenyl)-1,2,4-oxadiazol-5-yl)-1H-pyrazol-1-yl)methyl)pyridin-2-yl)piperazine inhibits the reaction [Oxygen deficiency results in increased expression of UPK1A mRNA] (PMID 24403227)
- VHL protein results in increased susceptibility to 1-cyclopropyl-4-(4-((5-methyl-3-(3-(4-(trifluoromethoxy)phenyl)-1,2,4-oxadiazol-5-yl)-1H-pyrazol-1-yl)methyl)pyridin-2-yl)piperazine (PMID 24403227)

Effects on cell and tissue processes:
- 1-cyclopropyl-4-(4-((5-methyl-3-(3-(4-(trifluoromethoxy)phenyl)-1,2,4-oxadiazol-5-yl)-1H-pyrazol-1-yl)methyl)pyridin-2-yl)piperazine inhibits the reaction [[Etoposide affects iron ion homeostasis] which results in decreased abundance of Iron], in Lung, Cell Line, Tumor, Lysosomes (PMID 33969609)
- 1-cyclopropyl-4-(4-((5-methyl-3-(3-(4-(trifluoromethoxy)phenyl)-1,2,4-oxadiazol-5-yl)-1H-pyrazol-1-yl)methyl)pyridin-2-yl)piperazine results in decreased positive regulation of mitochondrial electron transport, NADH to ubiquinone, in Prostate, Cell Line, Tumor, Mitochondria (PMID 24403227)
- 1-cyclopropyl-4-(4-((5-methyl-3-(3-(4-(trifluoromethoxy)phenyl)-1,2,4-oxadiazol-5-yl)-1H-pyrazol-1-yl)methyl)pyridin-2-yl)piperazine results in decreased positive regulation of oxidative phosphorylation, in Lung, Cell Line, Tumor (PMID 24403227)
- Succinic Acid inhibits the reaction [1-cyclopropyl-4-(4-((5-methyl-3-(3-(4-(trifluoromethoxy)phenyl)-1,2,4-oxadiazol-5-yl)-1H-pyrazol-1-yl)methyl)pyridin-2-yl)piperazine results in decreased positive regulation of oxidative phosphorylation], in Lung, Cell Line, Tumor (PMID 24403227)
- 1-cyclopropyl-4-(4-((5-methyl-3-(3-(4-(trifluoromethoxy)phenyl)-1,2,4-oxadiazol-5-yl)-1H-pyrazol-1-yl)methyl)pyridin-2-yl)piperazine inhibits the reaction [Oxygen deficiency results in increased positive regulation of transcription from RNA polymerase II promoter in response to hypoxia], in HCT116 Cells (PMID 24403227)
